Target: LCE2A
Organism: Homo sapiens
Identifier: Q5TA79
Protein name: Late cornified envelope protein 2A

Regulation collected from pathway and interaction resources:
- Binding partners, no direction known: KRTAP10-5 [HuRI, IntAct; PMID 25416956, 32296183]; KRTAP10-8 [HuRI, IntAct; PMID 25416956, 32296183]; KRTAP10-9 [HuRI, IntAct; PMID 25416956, 32296183]; KRTAP4-2 [HuRI, IntAct; PMID 25416956, 32296183]; KRTAP5-9 [HuRI, IntAct; PMID 25416956, 32296183]; KRTAP9-2 [HuRI, IntAct; PMID 25416956, 32296183]

Intercellular roles and location: intracellular